Candidate Homo sapiens genes, from OCR of the figure and alias matching: CD4, TH, CD40, GC

Caption: Map of IgA class switching through both TD and TI reaction in the gut. This TD pathway involves a cognate interaction of follicular B cells with antigen-activated CD4+ T cells, including TH2 cells, regulatory T (Treg) cells, and T follicular helper (TFH) cells (, ). First, Dendritic cells (DCs) in the subepithelial dome (SED) of the PP capture and present antigen to follicular CD4+ T cells, thereby inducing them to differentiate into effector T cells releasing IgA-inducing cytokines. These T cells also interact with antigen-specific IgM+IgD+ naive B cells. Together with follicular dendritic cells (FDCs), this interaction fosters a proliferation, differentiation, somatic hypermutation (SHM) and IgA class-switch recombination (CSR) of B cells in germinal center. Ultimately, TD pathway leads to the emergence of long-lived memory B cells and plasma cells that release high-affinity IgA antibodies in the lamina propria (). In addition, commensals trigger multiple Toll-like receptors (TLRs) to stimulate FDC, DC and stromal cells release of BAFF, APRIL, TGFβ and other IgA-inducing cytokines, thereby triggering direct IgA CSR in lamina propria IgM+ B cells in a T-cell-independent manner (, ).
Paper: Pro- and Anti- Effects of Immunoglobulin A- Producing B Cell in Tumors and Its Triggers. Ziwen Zhong, et al. Front Immunol. 2021;12:765044. PMC8640120, F1
Pathway figure: Pro- and Anti- Effects of Immunoglobulin A- Producing B Cell in Tumors and Its Triggers
